Relations of Homo sapiens FOXF1 in Comparative Toxicogenomics Database, through Pathway Commons

FOXF1 is affected by (+)-catechin [PMID 24763279]; Arsenic [PMID 21291286]; FR900359 [PMID 37730182]; N-Nitrosopyrrolidine [PMID 32234424]; Resveratrol [PMID 23557933]; S-(1,2-dichlorovinyl)-L-cysteine [PMID 35811015]; aflatoxin B1 [PMID 20106945, 22100608, 33354967]; benzo[a]pyrene [PMID 22610609, 27901495, 32234424]; bisphenol A [PMID 28582417, 29275510, 30951980, 32156529]; cadmium atom [PMID 35301059]; coumarin [PMID 35688186]; cyclosporin A [PMID 20106945]; iron dichloride [PMID 35984750]; lipopolysaccharide [PMID 35811015]; methylmercury chloride [PMID 23179753]; nickel atom [PMID 25583101]; paracetamol [PMID 26690555, 29067470]; silicon dioxide [PMID 23806026]; triclosan [PMID 30510588]; troglitazone [PMID 19140230]; valproic acid [PMID 25979313, 28001369, 29154799].